MNXR113425: beta-D-glucoside glucohydrolase

Reaction: linamarin (MNXM1103402) + H2O (WATER) = beta-D-glucose (MNXM1364060) + 2-hydroxy-2-methylpropanenitrile (MNXM2066)
Mass and charge balanced.
EC numbers: 3.2.1.21 (beta-glucosidase)

The same reaction in each source database:
- KEGG R10040 (beta-D-glucoside glucohydrolase): Linamarin + H2O <=> Acetone cyanohydrin + beta-D-Glucose
- ModelSEED rxn24067 (RXN-5341.c): H2O + Linamarin = beta-D-Glucose + Acetone cyanhydrin
- ModelSEED rxn24068 (RXN-5341.w): H2O + Linamarin = beta-D-Glucose + Acetone cyanhydrin
- ModelSEED rxn28311 (RXN-5341.r): H2O + Linamarin = beta-D-Glucose + Acetone cyanhydrin
